Synthesis of Castasterone
Impact of Cytochrome P450 Enzyme on Fruit Quality. Daniela Minerdi, et al. Int J Mol Sci. 2024 Jul;25(13). PMC11241655, F4

Synthesis of Castasterone. Campestanol in the C-6 oxidation pathway is oxidized to 6-deoxocathasterone which then is oxidized to generate 6-deoxoteasterone6-deoxotyphasterol, 6-deoxocastasterone, and castasterone. Adapted from ref. [43]
